Text mining of the figure suggests these Homo sapiens genes: FHP1, ALDOB, ALDOC, GAPDH, LIPC, LPL, LPIN2, DGAT2, PGP, PPIA, CHDH, AIDA, PAK1, GPD2, GPAT2, CHKA

Caption: Metabolic pathways illustrating TCDD-elicited changes in the mouse (A) and rat (B). Changes in metabolite levels measured by NMR are highlighted in boxes. Gene names (over arrows) were evaluated using whole-genome microarrays. Metabolites and genes affected by TCDD are highlighted in red (upregulated) and green (downregulated). Other genes and metabolites that are involved in the pathway but unaffected by TCDD are shown in gray. Posttranslational modifications that may alter enzyme activity were not assessed but may explain some changes in metabolite levels.
Paper: Comparative Metabolomic and Genomic Analyses of TCDD-Elicited Metabolic Disruption in Mouse and Rat Liver. Agnes L. Forgacs, et al. Toxicol Sci. 2012 Jan;125(1):41-55. PMC3243745, F6
Pathway figure: Metabolic pathways illustrating TCDD-elicited changes in the mouse (A) and rat (B)
